Cd19: innate immunity interactions
Curated in InnateDB. Organism: Mus musculus.

Btk physically interacts with Cd19 (physical interaction). coimmunoprecipitation, B cell, B-lymphoma cell line, PMID 12023340
Complex of 3 interactors (physical association; Cd19 dna). chromatin immunoprecipitation assay, spleen, PMID 17513763
Pik3r1 physically interacts with Cd19 (physical interaction). coimmunoprecipitation, lymphocyte, spleen, PMID 11163197